MNXR150572: L-tryptophan,[reduced NADPH---hemoprotein reductase]:oxygen oxidoreductase (N-hydroxylating)

Reaction: N-hydroxy-L-tryptophan + [Oxidized NADPH---hemoprotein reductase] + H2O = [Reduced NADPH---hemoprotein reductase] + O2 + L-tryptophan
Not balanced or not checked.
EC numbers: 1.14.14.156 (tryptophan N-monooxygenase)

The same reaction in each source database:
- KEGG R09583 (L-tryptophan,[reduced NADPH---hemoprotein reductase]:oxygen oxidoreductase (N-hydroxylating)): L-Tryptophan + [Reduced NADPH---hemoprotein reductase] + Oxygen <=> N-Hydroxy-L-tryptophan + [Oxidized NADPH---hemoprotein reductase] + H2O
